MNXR95100: Nucleobase transport, 6-mercaptopurine (extracellular)

Reaction: mercaptopurine (MNXM1156) [side 1] = mercaptopurine (MNXM1156) [side 2]
Mass and charge balanced. Transport between compartments.

The same reaction in each source database:
- BiGG 6MPURt (Nucleobase transport, 6-mercaptopurine (extracellular)): 6-Mercaptopurine [cytosol] = 6-Mercaptopurine [extracellular]
- BiGG EX_6mpur_e (6-mercaptopurine exchange): 6-Mercaptopurine [model boundary] = 6-Mercaptopurine [extracellular]
- ModelSEED rxn34421 (nucleobase transport, 6-mercaptopurine (extracellular); R_6MPURt; nucleobase transport, 6-mercaptopurine): Thiopurine [outside] = Thiopurine [inside]
